Kim2021 - Development of a Genome-Scale Metabolic Model and Phenome Analysis of the Probiotic Escherichia coli Strain Nissle 1917 (BioModels BIOMD0000001062): Galactose metabolism
Organism: Escherichia coli
11 reactions and 14 genes.
The model assigns no subsystems; reactions are grouped by the KEGG pathway of their KEGG reaction, so a group may be only a fragment of its pathway.

reaction | equation | compartment | EC | gene rule | PMID
Galactitol-1-phosphate dehydrogenase | Galactitol 1-phosphate + Nicotinamide adenine dinucleotide <=> H+ + Nicotinamide adenine dinucleotide - reduced + D-Tagatose 6-phosphate | cytosol | 1.1.1.251 | gatD | -
Phosphofructokinase | D-Tagatose 6-phosphate + ATP => D-Tagatose 1,6-biphosphate + ADP + H+ | cytosol | 2.7.1.11, 2.7.1.144, 2.7.1.56 | pfkA | -
Tagatose-bisphosphate aldolase | D-Tagatose 1,6-biphosphate <=> Dihydroxyacetone phosphate + Glyceraldehyde 3-phosphate | cytosol | 4.1.2.40 | (kbaZ and kbaY) or (gatZ and gatY) | -
2-dehydro-3-deoxy-6-phosphogalactonate aldolase | 2-Dehydro-3-deoxy-D-galactonate 6-phosphate <=> Glyceraldehyde 3-phosphate + Pyruvate | cytosol | 4.1.2.21, 4.1.2.55 | dgoA | -
Galactokinase | ATP + D-Galactose <=> ADP + Alpha-D-Galactose 1-phosphate + H+ | cytosol | 2.7.1.6 | galK | -
UDPglucose--hexose-1-phosphate uridylyltransferase | Alpha-D-Galactose 1-phosphate + UDPglucose <=> UDPgalactose + D-Glucose 1-phosphate | cytosol | 2.7.7.12 | galT | -
UTP-glucose-1-phosphate uridylyltransferase (irreversible) | D-Glucose 1-phosphate + H+ + UTP => Diphosphate + UDPglucose | cytosol | 2.7.7.9, 2.7.7.64 | galU | -
UDPglucose 4-epimerase | UDPglucose <=> UDPgalactose | cytosol | 5.1.3.2 | galE | -
Galactonate dehydratase | D-Galactonate => 2-Dehydro-3-deoxy-D-galactonate + H2O | cytosol | 4.2.1.140, 4.2.1.6 | dgoD | -
2-dehydro-3-deoxygalactonokinase | 2-Dehydro-3-deoxy-D-galactonate + ATP => 2-Dehydro-3-deoxy-D-galactonate 6-phosphate + ADP + H+ | cytosol | 2.7.1.58, 2.7.1.178 | dgoK | -
N Acetyl D Galactosamine 6 phosphate isomerase | D Galactosamine 6 phosphate + H2O => Ammonium + D-Tagatose 6-phosphate | cytosol | 5.3.1.- | C_RS18500 | -

Genes: galT, galE, pfkA, gatD, kbaZ, kbaY, gatZ, gatY, dgoA, galU, dgoK, galK, dgoD, C_RS18500